SOAT2: pathway-derived functional interactions
Reactome functional interaction network. Organism: Homo sapiens.

- SOAT2 is acted on by [expression control] HNF4A, SREBF1, SREBF2.